Organism: Ruthia magnifica subsp. Calyptogena magnifica

Member: Glycerol-3-phosphate dehydrogenase [NAD(P)+], gene gpsA (Rmag_0934), UniProt A1AXJ0, EC 1.1.1.94
  dihydroxyacetone phosphate + NADH + H(+) => sn-glycerol 3-phosphate + NAD(+) [RHEA:11092]
  dihydroxyacetone phosphate + NADPH + H(+) => sn-glycerol 3-phosphate + NADP(+) [RHEA:11096]
  Location: Cytoplasm
  Evidence for the pathway: by sequence model

Pathway: glycerophospholipid metabolism (membrane lipid metabolism) in Ruthia magnifica subsp. Calyptogena magnifica.
